# Dehydroepiandrosterone + H+ + Oxygen + NADPH <=> 16alpha-Hydroxydehydroepiandrosterone + NADP+ + H2O
KEGG reaction R03408

## Equation
Dehydroepiandrosterone + H+ + Oxygen + NADPH <=> 16alpha-Hydroxydehydroepiandrosterone + NADP+ + H2O

## Compounds
* H2O (C00001, H2O)
* NADPH (C00005, C21H30N7O17P3)
* NADP+ (C00006, C21H29N7O17P3)
* Oxygen (C00007, O2)
* H+ (C00080, H)
* Dehydroepiandrosterone (C01227, C19H28O2)
* 16alpha-Hydroxydehydroepiandrosterone (C05139, C19H28O3)

## Substrate-product pairs
* NADPH / NADP+ (RC00001)
* Dehydroepiandrosterone / 16alpha-Hydroxydehydroepiandrosterone (RC00704)

## Pathways
* Steroid hormone biosynthesis (map00140)

## Enzymes
* unspecific monooxygenase (EC 1.14.14.1)
* (EC 1.14.14.-)

## Orthologs
* cytochrome P450 family 1 subfamily A1 (CYP1A1, K07408): human CYP1A1
* cytochrome P450 family 1 subfamily A2 (CYP1A2, K07409): human CYP1A2
* cytochrome P450 family 2 subfamily B (CYP2B, K07412): human CYP2B6
* cytochrome P450 family 2 subfamily C (CYP2C, K07413): human CYP2C19, CYP2C8, CYP2C9, CYP2C18
* cytochrome P450 family 2 subfamily D (CYP2D, K07414): human CYP2D6
* cytochrome P450 family 2 subfamily E1 (CYP2E1, K07415): human CYP2E1
* cytochrome P450 family 3 subfamily A (CYP3A, K07424): human CYP3A7, CYP3A4, CYP3A5, CYP3A43
* cytochrome P450 family 3 subfamily A4 (CYP3A4, K17689): human CYP3A4
* cytochrome P450 family 3 subfamily A5 (CYP3A5, K17690): human CYP3A5
* cytochrome P450 family 3 subfamily A7 (CYP3A7, K17691): human CYP3A7-CYP3A51P, CYP3A7

## Comment
* steroid 16alpha-hydroxylase
